References for The P-type ATPase (P-ATPase) Superfamily (TC 3.A.3) (part 4 of 4)
============================================================

Shan, W., J. Liu, and A.R. Hardham. (2006). Phytophthora nicotianae PnPMA1 encodes an atypical plasma membrane H+ -ATPase that is functional in yeast and developmentally regulated. Fungal Genet Biol 43: 583-592.
Shao, L.R., R. Janicot, and C.E. Stafstrom. (2021). Na-K-ATPase functions in the developing hippocampus: regional differences in CA1 and CA3 neuronal excitability and role in epileptiform network bursting. J Neurophysiol 125: 1-11.
Sheeja, C.C., V.V. Thushara, and L. Divya. (2018). Caste-Specific Expression of Na/K-ATPase in the Asian Weaver Ant, Oecophylla smaragdina (Fabricius, 1775). Neotrop Entomol 47: 763-768.
Shin, H.W. and H. Takatsu. (2019). Substrates of P4-ATPases: beyond aminophospholipids (phosphatidylserine and phosphatidylethanolamine). FASEB J. 33: 3087-3096.
Shin, J.M., K. Munson, and G. Sachs. (2011). Gastric H+,K+-ATPase. Compr Physiol 1: 2141-2153.
Shin, J.M., K. Munson, O. Vagin, and G. Sachs. (2009). The gastric HK-ATPase: structure, function, and inhibition. Pflugers Arch 457: 609-622.
Shinoda, T., H. Ogawa, F. Cornelius, and C. Toyoshima. (2009). Crystal structure of the sodium-potassium pump at 2.4 Å resolution. Nature 459: 446-450.
Shono, M., M. Wada, Y. Hara, and T. Fujii. (2001). Molecular cloning of Na+-ATPase cDNA from a marine alga Heterosigma akashiwo. Biochim. Biophys. Acta 1511: 193-199.
Sigruener, A., C. Wolfrum, A. Boettcher, T. Kopf, G. Liebisch, E. Orsó, and G. Schmitz. (2017). Lipidomic and metabolic changes in the P4-type ATPase ATP10D deficient C57BL/6J wild type mice upon rescue of ATP10D function. PLoS One 12: e0178368.
Silva, C.I.D., C.F. Gonçalves-de-Albuquerque, B.P.T. Moraes, D.G. Garcia, and P. Burth. (2021). Na/K-ATPase: Their role in cell adhesion and migration in cancer. Biochimie 185: 1-8.
Silver, S. (1996). Transport of inorganic cations. In F.C. Neidhardt et al. (eds.), Escherichia coli and Salmonella typhimurium: Cellular and Molecular Biology, 2nd ed. Washington, D.C.: ASM Press, pp. 1091-1102.
Sim, S.I. and E. Park. (2023). P5-ATPases: Structure, substrate specificities, and transport mechanisms. Curr. Opin. Struct. Biol. 79: 102531. [Epub: Ahead of Print]
Sim, S.I., S. von Bülow, G. Hummer, and E. Park. (2021). Structural basis of polyamine transport by human ATP13A2 (PARK9). Mol. Cell. [Epub: Ahead of Print]
Singh, K., D.B. Senadheera, C.M. Lévesque, and D.G. Cvitkovitch. (2015). The copYAZ Operon Functions in Copper Efflux, Biofilm Formation, Genetic Transformation, and Stress Tolerance in Streptococcus mutans. J. Bacteriol. 197: 2545-2557.
Sinkins WG., Estacion M., Prasad V., Goel M., Shull GE., Kunze DL. and Schilling WP. (2009). Maitotoxin converts the plasmalemmal Ca(2+) pump into a Ca(2+)-permeable nonselective cation channel. Am J Physiol Cell Physiol. 297(6):C1533-43.
Sinning, I. and M.A. McDowell. (2022). Cryo-EM insights into tail-anchored membrane protein biogenesis in eukaryotes. Curr. Opin. Struct. Biol. 75: 102428.
Sitthisak, S., L. Knutsson, J.W. Webb, and R.K. Jayaswal. (2007). Molecular characterization of the copper transport system in Staphylococcus aureus. Microbiology. 153: 4274-4283.
Smart, J.P., M.J. Cliff, and D.J. Kelly. (2009). A role for tungsten in the biology of Campylobacter jejuni: tungstate stimulates formate dehydrogenase activity and is transported via an ultra-high affinity ABC system distinct from the molybdate transporter. Mol. Microbiol. 74: 742-757.
Smith, A.T., M.O. Ross, B.M. Hoffman, and A.C. Rosenzweig. (2017). Metal Selectivity of a Cd-, Co-, and Zn-Transporting P1B-type ATPase. Biochemistry 56: 85-95.
Smolyaninova, L.V., S.V. Koltsova, S.V. Sidorenko, and S.N. Orlov. (2017). Augmented gene expression triggered by Na+,K+-ATPase inhibition: Role of Ca2+i-mediated and -independent excitation-transcription coupling. Cell Calcium 68: 5-13.
Sobota, S., S. Devaraja, M. Chung, J. Arevalo, J. Martinez-Aguirre, J. Makeyenko, C. Kellen-Yuen, S. Eastman, E. Derbyshire, C. Saade, T. Dieudonné, and S. Paula. (2025). Small phenolic inhibitors of PfATP6, a Plasmodium falciparum calcium ATPase, as prototype antimalarials. Bioorg Med Chem 129: 118342.
Sottani, C., G. Di Lazzaro, P. Calabresi, M.G. Pomponi, F.D. Tiziano, A.R. Bentivoglio, S. Servidei, and C. Vollono. (2025). Efficacy of galcanezumab in proline-rich transmembrane protein 2 (PRRT2)-associated familial hemiplegic migraine: A case series. Headache 65: 377-381.
Spontarelli, K., D.T. Infield, H.N. Nielsen, R. Holm, V.C. Young, J.D. Galpin, C.A. Ahern, B. Vilsen, and P. Artigas. (2022). Role of a conserved ion-binding site tyrosine in ion selectivity of the Na+/K+ pump. J Gen Physiol 154:.
Spontarelli, K., V.C. Young, R. Sweazey, A. Padro, J. Lee, T. Bueso, R.M. Hernandez, J. Kim, A. Katz, F. Rossignol, C. Turner, C.M. Wilczewski, G.L. Maxwell, M. Holmgren, J.D. Bailoo, S.T. Yano, and P. Artigas. (2023). ATP1A1-linked diseases require a malfunctioning protein product from one allele. Biochim. Biophys. Acta. Mol. Cell Res 1871: 119572. [Epub: Ahead of Print]
Stevens, H.C., L. Malone, and J.W. Nichols. (2008). The putative aminophospholipid translocases, DNF1 and DNF2, are not required for 7-nitrobenz-2-oxa-1,3-diazol-4-yl-phosphatidylserine flip across the plasma membrane of Saccharomyces cerevisiae. J. Biol. Chem. 283: 35060-35069.
Stock, C., T. Heger, S. Basse Hansen, S. Thirup Larsen, M. Habeck, T. Dieudonné, R. Driller, and P. Nissen. (2023). Fast-forward on P-type ATPases: recent advances on structure and function. Biochem Soc Trans. [Epub: Ahead of Print]
Stokes, D.L. and N.M. Green. (2000). Modeling a dehalogenase fold into the 8-Å density map for Ca2+-ATPase defines a new domain structure. Biophys. J. 78: 1765-1776.
Stone, A., C. Chau, C. Eaton, E. Foran, M. Kapur, E. Prevatt, N. Belkin, D. Kerr, T. Kohlin, and P. Williamson. (2012). Biochemical characterization of P4-ATPase mutations identified in patients with progressive familial intrahepatic cholestasis. J. Biol. Chem. 287: 41139-41151.
Suisse, A. and J.E. Treisman. (2019). Reduced SERCA Function Preferentially Affects Wnt Signaling by Retaining E-Cadherin in the Endoplasmic Reticulum. Cell Rep 26: 322-329.e3.
Suleiman, J., N. Hamwi, and A.W. El-Hattab. (2018). ATP13A2 novel mutations causing a rare form of juvenile-onset Parkinson disease. Brain Dev 40: 824-826.
Suman, J., P. Kotrba, and T. Macek. (2014). Putative P1B-type ATPase from the bacterium Achromobacter xylosoxidans A8 alters Pb2+/Zn2+/Cd2+-resistance and accumulation in Saccharomyces cerevisiae. Biochim. Biophys. Acta. 1838: 1338-1343.
Sun, B., B.D. Stewart, A.N. Kucharski, and P.M. Kekenes-Huskey. (2019). Thermodynamics of Cation Binding to the Sarcoendoplasmic Reticulum Calcium ATPase Pump and Impacts on Enzyme Function. J Chem Theory Comput 15: 2692-2705.
Supper, V., H.B. Schiller, W. Paster, F. Forster, C. Boulègue, G. Mitulovic, V. Leksa, A. Ohradanova-Repic, C. Machacek, P. Schatzlmaier, G.J. Zlabinger, and H. Stockinger. (2016). Association of CD147 and Calcium Exporter PMCA4 Uncouples IL-2 Expression from Early TCR Signaling. J Immunol 196: 1387-1399.
Svrckova, M., M. Zatloukalova, P. Dvorakova, D. Coufalova, D. Novak, L. Hernychova, and J. Vacek. (2017). Na/K-ATPase interaction with methylglyoxal as reactive metabolic side product. Free Radic Biol Med 108: 146-154.
Swarts, H.G., J.B. Koenderink, P.H. Willems, and J.J. De Pont. (2005). The non-gastric H,K-ATPase is oligomycin-sensitive and can function as an H+,NH4+-ATPase. J. Biol. Chem. 280: 33115-33122.
Sørensen, D.M., T. Holemans, S. van Veen, S. Martin, T. Arslan, I.W. Haagendahl, H.W. Holen, N.N. Hamouda, J. Eggermont, M. Palmgren, and P. Vangheluwe. (2018). Parkinson disease related ATP13A2 evolved early in animal evolution. PLoS One 13: e0193228.
Tadini-Buoninsegni, F., S.A. Mikkelsen, L.S. Mogensen, R.S. Molday, and J.P. Andersen. (2019). Phosphatidylserine flipping by the P4-ATPase ATP8A2 is electrogenic. Proc. Natl. Acad. Sci. USA 116: 16332-16337.
Takar, M., Y. Wu, and T.R. Graham. (2016). The Essential Neo1 Protein from Budding Yeast Plays a Role in Establishing Aminophospholipid Asymmetry of the Plasma Membrane. J. Biol. Chem. 291: 15727-15739.
Takeda, K., H. Eguchi, S. Soeda, A. Shirahata, and M. Kawamura. (2005). Fe(II)/Cu(I)-dependent P-type ATPase activity in the liver of Long-Evans cinnamon rats. Life Sci. 76: 2203-2209.
Takemura, Y., N. Tamura, M. Imamura, and N. Koyama. (2009). Role of the charged amino acid residues in the cytoplasmic loop between putative transmembrane segments 6 and 7 of Na+-ATPase of an alkaliphilic bacterium, Exiguobacterium aurantiacum. FEMS Microbiol. Lett. 299: 143-148.
Takeuchi, A., N. Reyes, P. Artigas, and D.C. Gadsby. (2008). The ion pathway through the opened Na+,K+-ATPase pump. Nature 456: 413-416.
Taneja, M. and S.K. Upadhyay. (2018). Molecular characterization and differential expression suggested diverse functions of P-type II CaATPases in Triticum aestivum L. BMC Genomics 19: 389.
Tang, X., M.S. Halleck, R.A. Schlegel, and P. Williamson. (1996). A subfamily of P-type ATPases with aminophospholipid transporting activity. Science 272: 1495-1497.
Tapken W., Kim J., Nishimura K., van Wijk KJ. and Pilon M. (2015). The Clp protease system is required for copper ion-dependent turnover of the PAA2/HMA8 copper transporter in chloroplasts. New Phytol. 205(2):511-7.
Tatyanenko, L.V., O.V. Pokidova, N.S. Goryachev, O.A. Kraevaya, E.A. Khakina, A.Y. Belik, A.Y. Rybkin, O.V. Dobrokhotova, Y. Pikhteleva, P.A. Troshin, and A.I. Kotelnikov. (2020). Effects of Covalent Conjugates of Fullerene Derivatives with Xanthene Dyes on Activity of Ca-ATPase of the Sarcoplasmic Reticulum. Bull Exp Biol Med 169: 89-94.
Tauber, P., B. Aichinger, C. Christ, J. Stindl, Y. Rhayem, F. Beuschlein, R. Warth, and S. Bandulik. (2016). Cellular Pathophysiology of an Adrenal Adenoma-Associated Mutant of the Plasma Membrane Ca2+-ATPase ATP2B3. Endocrinology 157: 2489-2499.
Terrey, M., G. Krivoshein, S.I. Adamson, E. Arystarkhova, L. Anderson, J. Szwec, S. McKee, H. Jones, S. Perkins, V. Selvam, P.A. Piec, D. Chhaya, A. Dehn, A. Zuberi, S.A. Murray, N.S. Morsci, K.J. Sweadner, D.A. Knowles, E.A. Tolner, A.M.J.M. van den Maagdenberg, and C.M. Lutz. (2025). Alternating hemiplegia of childhood associated mutations in Atp1a3 reveal diverse neurological alterations in mice. Neurobiol Dis 212: 106954.
Therien, A.G., S.J.D. Karlish, and R. Blostein. (1999). Expression and functional role of the γ-subunit of the Na,K-ATPase in mammalian cells. J. Biol. Chem. 274: 12252-12256.
Thever, M.D. and M.H. Saier, Jr. (2009). Bioinformatic characterization of p-type ATPases encoded within the fully sequenced genomes of 26 eukaryotes. J. Membr. Biol. 229: 115-130.
Thirman, J., H. Rui, and B. Roux. (2021). Elusive Intermediate State Key in the Conversion of ATP Hydrolysis into Useful Work Driving the Ca Pump SERCA. J Phys Chem B 125: 2921-2928.
Ticconi, C.A., C.A. Delatorre, B. Lahner, D.E. Salt, and S. Abel. (2004). Arabidopsis pdr2 reveals a phosphate-sensitive checkpoint in root development. Plant J. 37: 801-814.
Ticconi, C.A., R.D. Lucero, S. Sakhonwasee, A.W. Adamson, A. Creff, L. Nussaume, T. Desnos, and S. Abel. (2009). ER-resident proteins PDR2 and LPR1 mediate the developmental response of root meristems to phosphate availability. Proc. Natl. Acad. Sci. USA 106: 14174-14179.
Timcenko, M., J.A. Lyons, D. Januliene, J.J. Ulstrup, T. Dieudonné, C. Montigny, M.R. Ash, J.L. Karlsen, T. Boesen, W. Kühlbrandt, G. Lenoir, A. Moeller, and P. Nissen. (2019). Structure and autoregulation of a P4-ATPase lipid flippase. Nature 571: 366-370.
Timcenko, M., T. Dieudonné, C. Montigny, T. Boesen, J.A. Lyons, G. Lenoir, and P. Nissen. (2021). Structural Basis of Substrate-Independent Phosphorylation in a P4-ATPase Lipid Flippase. J. Mol. Biol. 433: 167062.
Tiwari, S., G. Rajamanickam, V. Unnikrishnan, M. Ojaghi, J.P. Kastelic, and J.C. Thundathil. (2022). Testis-Specific Isoform of Na-K ATPase and Regulation of Bull Fertility. Int J Mol Sci 23:.
Ton, V.-K., D. Mandal, C. Vahadji, and R. Rao. (2002). Functional expression in yeast of the human secretory pathway Ca2+, Mn2+-ATPase defective in Hailey-Hailey disease. J. Biol. Chem. 277: 6422-6427.
Tong, L., S. Nakashima, M. Shibasaka, M. Katsuhara, and K. Kasamo. (2002). A novel histidine-rich CPx-ATPase from the filamentous cyanobacterium Oscillatoria brevis related to multiple-heavy-metal cotolerance. J. Bacteriol. 184: 5027-5035.
Toyoshima, C. (2008). Structural aspects of ion pumping by Ca2+-ATPase of sarcoplasmic reticulum. Arch Biochem Biophys 476: 3-11.
Toyoshima, C. and H. Nomura. (2002). Structural changes in the calcium pump accompanying the dissociation of calcium. Nature 418: 598-599.
Toyoshima, C. and T. Mizutani. (2004). Crystal structure of the calcium pump with a bound ATP analogue. Nature 430: 529-535.
Toyoshima, C., M. Nakasako, H. Nomura, and H. Ogawa. (2000). Crystal structure of the calcium pump of sarcoplasmic reticulum at 2.6 Å resolution. Nature 405: 633-634.
Toyoshima, C., Y. Norimatsu, S. Iwasawa, T. Tsuda, and H. Ogawa. (2007). How processing of aspartylphosphate is coupled to lumenal gating of the ion pathway in the calcium pump. Proc. Natl. Acad. Sci. USA 104: 19831-19836.
Traverso, M.E., P. Subramanian, R. Davydov, B.M. Hoffman, T.L. Stemmler, and A.C. Rosenzweig. (2010). Identification of a hemerythrin-like domain in a P1B-type transport ATPase. Biochemistry 49: 7060-7068.
Tsai, K.-J., Y.-F. Lin, M.D. Wong, H.H.-C. Yang, H.-L. Fu, and B.P. Rosen. (2002). Membrane topology of the p1258 CadA Cd(II)/Pb(II)/Zn(II)-translocating P-type ATPase. J. Bioenerg. Biomembr. 34: 147-156.
Tümer, Z. (2013). An overview and update of ATP7A mutations leading to Menkes disease and occipital horn syndrome. Hum Mutat 34: 417-429.
Tynecka, Z., A. Malm, and Z. Goś-Szcześniak. (2016). Cd2+ extrusion by P-type Cd2+-ATPase of Staphylococcus aureus 17810R via energy-dependent Cd2+/H+ exchange mechanism. Biometals 29: 651-663.
Ueno, D., N. Yamaji, I. Kono, C.F. Huang, T. Ando, M. Yano, and J.F. Ma. (2010). Gene limiting cadmium accumulation in rice. Proc. Natl. Acad. Sci. USA 107: 16500-16505.
Ueno, S., N. Kaieda, and N. Koyama. (2000). Characterization of a P-type Na+-ATPase of a facultatively anaerobic alkaliphile, Exiguobacterium aurantiacum. J. Biol. Chem. 275: 14537-14540.
Ushimaru, M. and Y. Fukushima. (2008). The dimeric form of Ca2+-ATPase is involved in Ca2+ transport in the sarcoplasmic reticulum. Biochem. J. 414: 357-361.
Van Baelen K., J. Vanoevelen, L. Missiaen, L. Raeymaekers, F. Wuytack. (2001). The Golgi PMR1 P-type ATPase of Caenorhabditis elegans. Identification of the gene and demonstration of calcium and manganese transport. J. Biol. Chem. 276: 10683-10691.
van der Mark, V.A., D.R. de Waart, K.S. Ho-Mok, M.M. Tabbers, H.W. Voogt, R.P. Oude Elferink, A.S. Knisely, and C.C. Paulusma. (2014). The lipid flippase heterodimer ATP8B1-CDC50A is essential for surface expression of the apical sodium-dependent bile acid transporter (SLC10A2/ASBT) in intestinal Caco-2 cells. Biochim. Biophys. Acta. 1842: 2378-2386.
van der Velden, L.M., S.F. van de Graaf, and L.W. Klomp. (2010). Biochemical and cellular functions of P4 ATPases. Biochem. J. 431: 1-11.
van Veen, S., S. Martin, C. Van den Haute, V. Benoy, J. Lyons, R. Vanhoutte, J.P. Kahler, J.P. Decuypere, G. Gelders, E. Lambie, J. Zielich, J.V. Swinnen, W. Annaert, P. Agostinis, B. Ghesquière, S. Verhelst, V. Baekelandt, J. Eggermont, and P. Vangheluwe. (2020). ATP13A2 deficiency disrupts lysosomal polyamine export. Nature 578: 419-424.
Vedovato, N. and D.C. Gadsby. (2010). The two C-terminal tyrosines stabilize occluded Na/K pump conformations containing Na or K ions. J Gen Physiol 136: 63-82.
Veshaguri, S., S.M. Christensen, G.C. Kemmer, G. Ghale, M.P. Møller, C. Lohr, A.L. Christensen, B.H. Justesen, I.L. Jørgensen, J. Schiller, N.S. Hatzakis, M. Grabe, T.G. Pomorski, and D. Stamou. (2016). Direct observation of proton pumping by a eukaryotic P-type ATPase. Science 351: 1469-1473.
Vezyroglou, A., R. Akilapa, K. Barwick, S. Koene, C.A. Brownstein, M. Holder-Espinasse, A.E. Fry, A.H. Németh, G.K. Tofaris, E. Hay, I. Hughes, S. Mansour, S.R. Mordekar, M. Splitt, P.D. Turnpenny, D. Demetriou, T.T. Koopmann, C.A.L. Ruivenkamp, P.B. Agrawal, L. Carr, V. Clowes, N. Ghali, S.E. Holder, J. Radley, A. Male, S.M. Sisodiya, M.A. Kurian, J.H. Cross, and M. Balasubramanian. (2022). The Phenotypic Continuum of -Related Disorders. Neurology 99: e1511-e1526.
Villafane, A.A., Y. Voskoboynik, M. Cuebas, I. Ruhl, and E. Bini. (2009). Response to excess copper in the hyperthermophile Sulfolobus solfataricus strain 98/2. Biochem. Biophys. Res. Commun. 385: 67-71.
Vishnu, N., M. Venkatesan, T.R. Madaris, M.K. Venkateswaran, K. Stanley, K. Ramachandran, A. Chidambaram, A.K. Madesh, W. Yang, J. Nair, M. Narkunan, T. Muthukumar, V. Karanam, L.C. Joseph, A. Le, A. Osidele, M.I. Aslam, J.P. Morrow, M.C. Malicdan, P.B. Stathopulos, and M. Madesh. (2024). ERMA (TMEM94) is a P-type ATPase transporter for Mg uptake in the endoplasmic reticulum. Mol. Cell 84: 1321-1337.e11.
Vit, O., P. Talacko, Z. Musil, I. Hartmann, K. Pacak, and J. Petrak. (2023). Identification of potential molecular targets for the treatment of cluster 1 human pheochromocytoma and paraganglioma via comprehensive proteomic characterization. Clin Proteomics 20: 39.
Wang, S.H., K.L. Wang, W.K. Yang, T.H. Lee, W.Y. Lo, and J.D. Lee. (2017). Expression and potential roles of sodium-potassium ATPase and E-cadherin in human gastric adenocarcinoma. PLoS One 12: e0183692.
Wang, Y., P. Luo, L. Zhang, C. Hu, C. Ren, and J. Xia. (2013). Cloning of sarco/endoplasmic reticulum Ca2+-ATPase (SERCA) gene from white shrimp, Litopenaeus vannamei and its expression level analysis under salinity stress. Mol Biol Rep 40: 6213-6221.
Watanabe, Y., Y. Shimono, H. Tsuji, and Y. Tamai. (2002). Role of the glutamic and aspartic residues in Na+-ATPase function in the ZrENA1 gene of Zygosaccharomyces rouxii. FEMS Microbiol. Lett. 209: 39-43.
Wdowikowska, A. and G. Kłobus. (2011). [Plant P-type ATPases]. Postepy Biochem 57: 85-91.
Weissman, Z., R. Shemer, and D. Kornitzer. (2002). Deletion of the copper transporter CaCCC2 reveals two distinct pathways for iron acquisition in Candida albicans. Mol. Microbiol. 44: 1551-1560.
Werner, H., A. Abou Kandil, Z. Meir, Y. Malis, Y. Shadkchan, G. Masrati, N. Ben-Tal, K. Hirschberg, and N. Osherov. (2023). Identification and Analysis of Fungal-Specific Regions in the Cu Exporter CrpA That Are Essential for Cu Resistance but Not for Virulence. Int J Mol Sci 24:.
Wetzel, R.K., J.L. Pascoa, and E. Arystarkhova. (2004). Stress-induced expression of the γsubunit (FXYD2) modulates Na,K-ATPase activity and cell growth. J. Biol. Chem. 279: 41750-41757.
Wheatly, M.G., Y. Gao, L.M. Stiner, D.R. Whalen, M. Nade, F. Vigo, and A.E. Golshani. (2007). Roles of NCX and PMCA in basolateral calcium export associated with mineralization cycles and cold acclimation in crayfish. Ann. N.Y. Acad. Sci. 1099: 190-192.
Wiangnon, K., W. Raksajit, and A. Incharoensakdi. (2007). Presence of a Na+-stimulated P-type ATPase in the plasma membrane of the alkaliphilic halotolerant cyanobacterium Aphanothece halophytica. FEMS Microbiol. Lett. 270: 139-145.
Wielandt AG., Pedersen JT., Falhof J., Kemmer GC., Lund A., Ekberg K., Fuglsang AT., Pomorski TG., Buch-Pedersen MJ. and Palmgren M. (2015). Specific Activation of the Plant P-type Plasma Membrane H+-ATPase by Lysophospholipids Depends on the Autoinhibitory N- and C-terminal Domains. J Biol Chem. 290(26):16281-91.
Wiriyasermkul, P., S. Moriyama, and S. Nagamori. (2020). Membrane transport proteins in melanosomes: Regulation of ions for pigmentation. Biochim. Biophys. Acta. Biomembr 1862: 183318.
Wolf, S., K. Pflüger-Grau, and A. Kremling. (2015). Modeling the Interplay of Pseudomonas putida EIIA with the Potassium Transporter KdpFABC. J. Mol. Microbiol. Biotechnol. 25: 178-194.
Wolschendorf, F., D. Ackart, T.B. Shrestha, L. Hascall-Dove, S. Nolan, G. Lamichhane, Y. Wang, S.H. Bossmann, R.J. Basaraba, and M. Niederweis. (2011). Copper resistance is essential for virulence of Mycobacterium tuberculosis. Proc. Natl. Acad. Sci. USA 108: 1621-1626.
Worrell, R.T., L. Merk, and J.B. Matthews. (2008). Ammonium transport in the colonic crypt cell line, T84: role for Rhesus glycoproteins and NKCC1. Am. J. Physiol. Gastrointest. Liver Physiol. 294: G429-440.
Wu, C.C., A. Gardarin, A. Martel, E. Mintz, F. Guillain, and P. Catty. (2006). The cadmium transport sites of CadA, the Cd2+-ATPase from Listeria monocytogenes. J. Biol. Chem. 281: 29533-29541.
Wu, C.C., W.J. Rice, and D.L. Stokes. (2008). Structure of a copper pump suggests a regulatory role for its metal-binding domain. Structure 16: 976-985.
Wu, C.H., L.A. Vasilets, K. Takeda, M. Kawamura, and W. Schwarz. (2003). Functional role of the N-terminus of a Na+,K+-ATPase α-subunit as an inactivation gate of palytoxin-induced pump channel. Biochim. Biophys. Acta 1609: 55-62.
Wu, M., C. Wu, T. Song, K. Pan, Y. Wang, and Z. Liu. (2023). Structure and transport mechanism of the human calcium pump SPCA1. Cell Res. [Epub: Ahead of Print]
Wunderlich, J. (2022). Updated List of Transport Proteins in. Front Cell Infect Microbiol 12: 926541.
Xiang, M., D. Mohamalawari, and R. Rao. (2005). A novel isoform of the secretory pathway Ca2+,Mn2+-ATPase, hSPCA2, has unusual properties and is expressed in the brain. J. Biol. Chem. 280: 11608-11614.
Xu, C., W.J. Rice, W. He, and D.L. Stokes. (2002). A structural model for the catalytic cycle of Ca2+-ATPase. J. Mol. Biol. 316: 201-211.
Yan, S., E.S. McLamore, S. Dong, H. Gao, M. Taguchi, N. Wang, T. Zhang, X. Su, and Y. Shen. (2015). The role of plasma membrane H+ -ATPase in jasmonate-induced ion fluxes and stomatal closure in Arabidopsis thaliana. Plant J. 83: 638-649.
Yang, G.M., L. Xu, R.M. Wang, X. Tao, Z.W. Zheng, S. Chang, D. Ma, C. Zhao, Y. Dong, S. Wu, J. Guo, and Z.Y. Wu. (2023). Structures of the human Wilson disease copper transporter ATP7B. Cell Rep 42: 112417.
Yang, S.Z. and L.T. Peng. (2023). Significance of the plasma membrane H-ATPase and V-ATPase for growth and pathogenicity in pathogenic fungi. Adv Appl Microbiol 124: 31-53.
Yang, Y., A.K. Mandal, L.M. Bredeston, F.L. González-Flecha, and J.M. Argüello. (2007). Activation of Archaeoglobus fulgidus Cu(+)-ATPase CopA by cysteine. Biochim. Biophys. Acta. 1768: 495-501.
Yang, Y., C. Hao, J. Du, L. Xu, Z. Guo, D. Li, H. Cai, H. Guo, and L. Li. (2022). The carboxy terminal transmembrane domain of SPL7 mediates interaction with RAN1 at the endoplasmic reticulum to regulate ethylene signalling in Arabidopsis. New Phytol. [Epub: Ahead of Print]
Yao, H., W. Wang, Y. Cao, Z. Liang, and P. Zhang. (2023). Interaction Network Construction and Functional Analysis of the Plasma Membrane H-ATPase in (Rhodophyta). Int J Mol Sci 24:.
Yi, L. and S. Kaler. (2014). ATP7A trafficking and mechanisms underlying the distal motor neuropathy induced by mutations in ATP7A. Ann. N.Y. Acad. Sci. 1314: 49-54.
Yi, L. and S.G. Kaler. (2018). Interaction between the AAA ATPase p97/VCP and a concealed UBX domain in the copper transporter ATP7A is associated with motor neuron degeneration. J. Biol. Chem. [Epub: Ahead of Print]
Young, V.C. and P. Artigas. (2021). Displacement of the Na/K pump''s transmembrane domains demonstrates conserved conformational changes in P-type 2 ATPases. Proc. Natl. Acad. Sci. USA 118:.
Zang, H., J. He, Q. Zhang, X. Li, T. Wang, X. Bi, and Y. Zhang. (2023). Ectopic Expression of Enhances Cadmium Tolerance in. Int J Mol Sci 24:.
Zeinert, R., F. Zhou, P. Franco, J. Zöller, H.J. Lessen, L. Aravind, J.D. Langer, A.J. Sodt, G. Storz, and D. Matthies. (2024). Magnesium Transporter MgtA revealed as a Dimeric P-type ATPase. bioRxiv.
Zeinert, R., F. Zhou, P. Franco, J. Zöller, Z.K. Madni, H. Lessen, L. Aravind, J.D. Langer, A.J. Sodt, G. Storz, and D. Matthies. (2025). P-type ATPase magnesium transporter MgtA acts as a dimer. Nat Struct Mol Biol 32: 1633-1643.
Zeng, H., H. Chen, M. Zhang, M. Ding, F. Xu, F. Yan, T. Kinoshita, and Y. Zhu. (2024). Plasma membrane H-ATPases in mineral nutrition and crop improvement. Trends Plant Sci. 29: 978-994.
Zeng, X.T., T. Higashida, M. Hara, N. Hattori, K. Kitagawa, K. Omori, and C. Inagaki. (1999). Antiserum against Cl- pump complex recognizes 51 kDa protein, a possible catalytic unit in rat brain. Neurosci. Lett. 258: 85-88.
Zhang, B., J. Groffen, and N. Heisterkamp. (2005). Resistance to farnesyltransferase inhibitors in Bcr/Abl-positive lymphoblastic leukemia by increased expression of a novel ABC transporter homolog ATP11a. Blood 106: 1355-1361.
Zhang, C., X. Wei, G.S. Omenn, and Y. Zhang. (2018). Structure and Protein Interaction-based Gene Ontology Annotations Reveal Likely Functions of Uncharacterized Proteins on Human Chromosome 17. J Proteome Res. [Epub: Ahead of Print]
Zhang, H., Y. Zhang, P. Xu, and C. Bai. (2023). Exploring the Phospholipid Transport Mechanism of ATP8A1-CDC50. Biomedicines 11:.
Zhang, S., S. Malmersjö, J. Li, H. Ando, O. Aizman, P. Uhlén, K. Mikoshiba, and A. Aperia. (2006). Distinct role of the N-terminal tail of the Na,K-ATPase catalytic subunit as a signal transducer. J. Biol. Chem. 281: 21954-21962.
Zhang, X., W. Lee, and J.S. Bian. (2022). Recent Advances in the Study of Na/K-ATPase in Neurodegenerative Diseases. Cells 11:.
Zhang, Y. and K. Inaba. (2022). Structural basis of the conformational and functional regulation of human SERCA2b, the ubiquitous endoplasmic reticulum calcium pump. Bioessays 44: e2200052.
Zhang, Y., Q. Li, L. Xu, X. Qiao, C. Liu, and S. Zhang. (2020). Comparative analysis of the P-type ATPase gene family in seven Rosaceae species and an expression analysis in pear (Pyrus bretschneideri Rehd.). Genomics. [Epub: Ahead of Print]
Zhang, Z., D. Lewis, C. Strock, G. Inesi, M. Nakasako, H. Nomura, and C. Toyoshima. (2000). Detaled characterization of the cooperative mechanism of a Ca(2+) binding and catalytic activation in the Ca(2+) transport (SERCA) ATPase. Biocemistry 39: 8758-8767.
Zhao, P., C. Zhao, D. Chen, C. Yun, H. Li, and L. Bai. (2021). Structure and activation mechanism of the hexameric plasma membrane H-ATPase. Nat Commun 12: 6439.
Zheng, K. and T. Li. (2021). Prediction of ATPase cation transporting 13A2 molecule in Petromyzon marinus and pan-cancer analysis into human tumors from an evolutionary perspective. Immunogenetics 73: 277-289.
Zhihao, L., N. Jingyu, L. Lan, S. Michael, G. Rui, B. Xiyun, L. Xiaozhi, and F. Guanwei. (2020). SERCA2a: a key protein in the Ca cycle of the heart failure. Heart Fail Rev 25: 523-535.
Zhou, X. and T.R. Graham. (2009). Reconstitution of phospholipid translocase activity with purified Drs2p, a type-IV P-type ATPase from budding yeast. Proc. Natl. Acad. Sci. USA 106: 16586-16591.
Zhou, Y., Y. Hao, P. Sun, M. Chen, T. Zhang, and H. Wu. (2022). Relationship among surface electric double layer of cardiomyocyte membrane and toxicology of digoxin and opening of ion channels. Sci Rep 12: 20749.
Zhu, M., H. Sun, L. Cao, Z. Wu, B. Leng, and J. Bian. (2022). Role of Na/K-ATPase in ischemic stroke: in-depth perspectives from physiology to pharmacology. J Mol Med (Berl) 100: 395-410.
Zhu, Z., X. Huang, J. Wu, F. Li, K. Luo, M. Zhang, W. Shi, and M. Yan. (2025). Transcriptomic profiling reveals the adaptive mechanisms of Penaeus vannamei alkali-tolerant families under combined pH and alkalinity stress. Comp Biochem Physiol Part D Genomics Proteomics 56: 101595. [Epub: Ahead of Print]
Zielazinski, E.L., G.E. Cutsail, 3rd, B.M. Hoffman, T.L. Stemmler, and A.C. Rosenzweig. (2012). Characterization of a Cobalt-Specific P(1B)-ATPase. Biochemistry 51: 7891-7900.
Zielich, J., E. Tzima, E.A. Schröder, F. Jemel, B. Conradt, and E.J. Lambie. (2018). Overlapping expression patterns and functions of three paralogous P5B ATPases in Caenorhabditis elegans. PLoS One 13: e0194451.
Zizkova, P., J. Viskupicova, V. Heger, L. Rackova, M. Majekova, and L. Horakova. (2018). Dysfunction of SERCA pumps as novel mechanism of methylglyoxal cytotoxicity. Cell Calcium 74: 112-122.
Zonfrilli, A., F. Truglio, A. Simeone, M. Pelullo, V. De Turris, D. Benelli, S. Checquolo, D. Bellavia, R. Palermo, D. Uccelletti, I. Screpanti, S. Cialfi, and C. Talora. (2023). Loss of ATP2C1 function promotes trafficking and degradation of NOTCH1: Implications for Hailey-Hailey disease. Exp Dermatol. [Epub: Ahead of Print]